Two‐Channel Model for Electron Transfer in a Dye‐Catalyst‐Dye Supramolecular Complex for Photocatalytic Water Splitting
Two‐Channel Model for Electron Transfer in a Dye‐Catalyst‐Dye Supramolecular Complex for Photocatalytic Water Splitting. Yang Shao, et al. ChemSusChem. 2021 Aug 9;14(15):3155-3162. PMC8453919, SF2

Four PCET steps between the catalytic intermediates from S12+ to S02+ for the supramolecular dye‐WOC‐dye complex. It is assumed that two light flashes induce the co‐photooxidation of the two NDI dyes in the two‐channel model (Si2+→Si4+, i=0–4: NDI1→NDI1+. and NDI2→NDI2+.). The vertical and horizontal double arrows correspond to the pathways of a sequential PCET mechanism, either ET from the WOC to the oxidized dye first (Si4+→Si4+′ and Si3+→Si3+′) or PT to the solvent first (Si4+→Si3+ and Si3+→Si2+). The diagonal double arrow denotes the concerted PCET mechanism. The favorable pathway of the second half of the catalytic cycle in the two‐channel model is indicated in blue. The stable intermediates investigated in the present study are shown in black. The ligand exchange S02++H2O→S12++3O2 is also indicated in grey. H+ represents the proton transferred to the solvent. The catalytic steps from S34+ to S02+, which are the main focus of this work, are specifically described in the top panel.

Candidate Homo sapiens genes, from OCR of the figure and alias matching: PSMD8, RPS14, THRSP, HTR1B, PSMD7, RPS12, RPS23, RPS13
